Pathway figure: Relationships between differentially expressed miRNAs, putative target genes, and functions
Paper: Investigation of post-transcriptional gene regulatory networks associated with autism spectrum disorders by microRNA expression profiling of lymphoblastoid cell lines. Tewarit Sarachana, et al. Genome Med. 2010;2(4):23-23. PMC2873801, F4
Possible Homo sapiens genes, matched automatically to the figure's text: NNT, MNT, SPRY1, ZBTB10, LY9, OTUD4, MMP10, ASS1, LAMA1, CTSH, OCTN3, LDLR, NDP, TCEAL2, PDE4DIP, ALPK2, ARHGDIB, BATF, GLDC, CLIC1, ATF3, PLK2, AMPD3, NMI, ELF3, GPHN, BCL2, IGLL1, ADM, PLAC8

Caption: Relationships between differentially expressed miRNAs, putative target genes, and functions. Network and pathway analysis using Pathway Studio 5 shows the relationships among the significantly differentially expressed miRNAs, potential target genes (expression cutoff log2 ratio ≥± 0.4), and biological functions and disorders implicated by the differentially expressed target genes. Up-regulated genes and miRNAs are in red; down-regulated genes and miRNAs are in green.
